Relations of Homo sapiens CUL4A in Comparative Toxicogenomics Database, through Pathway Commons

CUL4A is affected by (-)-demecolcine [PMID 23649840]; 1-chloro-2,4-dinitrobenzene; 2,4,6-tribromophenol [PMID 31675489]; 2-methylcholine [PMID 21179406]; 3,3',5,5'-tetrabromobisphenol A [PMID 31675489]; Glyphosate [PMID 31295307]; Resveratrol [PMID 23557933]; Selenium [PMID 19244175]; Vincristine [PMID 23649840]; Vitamin E [PMID 19244175]; acrolein [PMID 32699268, 32845096]; all-trans-retinoic acid [PMID 17218384, 33167477]; alpha-pinene [PMID 32699268]; aristolochic acid A [PMID 33212167]; benzene [PMID 19162166]; benzo[a]pyrene [PMID 27901495]; benzo[a]pyrene diol epoxide I [PMID 19150397]; bleomycin A5 [PMID 21040473]; caffeine [PMID 35688186]; cyclosporin A [PMID 20106945, 25562108]; decabromodiphenyl ether [PMID 31675489]; ethyl methanesulfonate [PMID 23649840]; hydrogen peroxide [PMID 21179406]; irinotecan [PMID 18927307]; ivermectin [PMID 32959892].
CUL4A is affected by menadione [PMID 20044591]; methyl methanesulfonate [PMID 23649840]; methylmercury chloride [PMID 28001369]; ozone [PMID 32699268, 32845096]; paracetamol [PMID 21420995]; sodium arsenite [PMID 28589171]; temozolomide [PMID 31758290]; tert-butyl hydroperoxide [PMID 15336504]; valproic acid [PMID 23179753, 25979313, 29154799]; volatile organic compound [PMID 32699268]; zoledronic acid [PMID 24714768].